A KEGG ortholog group

## Functional classification
- KEGG Orthology (KO) > Brite Hierarchies > Protein families: genetic information processing > Chromosome and associated proteins
- Chromosome and associated proteins > Eukaryotic type > Centrosome formation proteins > Microtubules and associated factors > Microtubule-associated proteins

The ortholog described above: HEPACAM family member 2
KEGG ortholog K28132
Symbol: HEPACAM2

## Genes in model organisms
- Homo sapiens (human): HEPACAM2
- Mus musculus (house mouse): Hepacam2
- Rattus norvegicus (rat): Hepacam2
- Danio rerio (zebrafish): hepacam2

## References
- Ozaki Y et al. Poly-ADP ribosylation of Miki by tankyrase-1 promotes centrosome maturation. Mol Cell 47:694-706 (2012) doi:10.1016/j.molcel.2012.06.033
